MSC-EV effect on bone regeneration
Engineered exosomes and composite biomaterials for tissue regeneration. Weikang Hu, et al. Theranostics. 2024;14(5). PMC10945329, F13

The MSC-EV effect on bone regeneration. MSC-EV can regulate bone formation and regeneration. These include inflammation, angiogenesis, differentiation, and cell migration. Their cargos contain varying levels of biologically active molecules (e.g., growth factors, cytokines, miRNA, lncRNA). They activate or inhibit several signaling pathways involved in these processes. MSC cultures can be preconditioned with various molecules (TNFα, PTH 1-34, TUDCA, DMOG), nanoparticles (Fe3O4 NP, BGN), or culture conditions (osteoblast differentiation, hypoxia) to encourage high-regenerative EV secretion. Using biomaterials as vehicles and delivery systems, MSC-EV can treat bone defects. Scaffolds facilitate cell migration, proliferation, and differentiation, enabling bone regeneration. Hydrogels, porous scaffolds, and hybrids are promising biomaterials for bone damage treatment. Reproduced with permission from the ref. 146, Copyright 2023, MDPI (This work is licensed under CC BY 4.0. To view a copy of this license, visit http://creativecommons.org/licenses/by/4.0/)

Possible Homo sapiens genes, matched automatically to the figure's text: IL10, IL11, IL1RN, TNF, NLRP3, NID1, HIF1A, PTH, MSC, BGN, BMP2, CLEC11A, WNT3A, NRON, MALAT1
